Organism: not recorded
EC: 2.7.1.23
Copies in the complex: 2

Function:
Mitochondrial NAD(+) kinase that phosphorylates NAD(+) to yield NADP(+). Can use both ATP or inorganic polyphosphate as the phosphoryl donor.

Reactions catalysed:
Adenosine triphosphate + NAD => Adenosine diphosphate + NADP

Enzyme or complex: NAD+ kinase (NAD kinase 2, mitochondrial, nadk2, UniProt A0A1L8HRR3)